# DNAJC9 (DnaJ heat shock protein family (Hsp40) member C9)

Organism: Homo sapiens
Source: CollecTRI2
Regulator class: candidate transcription cofactor
Content: signed links from curated resources and from text mining of abstracts (ExTRI2); counts in brackets are statements of an increase or a decrease

Activated targets (1):
- DNAH8 (dynein axonemal heavy chain 8): ExTRI2; PMID 17182002
